# 7-geranyloxy-5-hydroxy-2-methoxy-3-methylnaphthalene-1,4-dione synthase
EC 2.5.1.125
Class: Transferases > Transferring alkyl or aryl groups, other than methyl groups > Transferring alkyl or aryl groups, other than methyl groups (only sub-subclass identified to date)
Systematic name: geranyl-diphosphate:2-O,3-dimethylflaviolin geranyltransferase (7-O-geranyl-2-O,3-dimethylflaviolin-forming)
Also called: Fur7

[Reaction]
* geranyl diphosphate + 2-O,3-dimethylflaviolin = diphosphate + 7-O-geranyl-2-O,3-dimethylflaviolin

[Reactions in KEGG]
* Geranyl diphosphate + 2-O,3-Dimethylflaviolin <=> Diphosphate + 7-O-Geranyl-2-O,3-dimethylflaviolin (R11087)

[Substrates]
* geranyl diphosphate; 2-O,3-dimethylflaviolin

[Products]
* diphosphate; 7-O-geranyl-2-O,3-dimethylflaviolin

[Comment]
* The enzyme is involved in furaquinocin biosynthesis in the bacterium Streptomyces sp. KO-3988. It catalyses the transfer of a geranyl group to 2-O,3-dimethylflaviolin to yield 7-O-geranyl-2-O,3-dimethylflaviolin and 6-linalyl-2-O,3-dimethylflaviolin (cf. EC 2.5.1.124, 6-linalyl-2-O,3-dimethylflaviolin synthase) in a 1:10 ratio.

[Orthologs]
* 6-linalyl-2-O,3-dimethylflaviolin/7-geranyloxy-5-hydroxy-2-methoxy-3-methylnaphthalene-1,4-dione synthase (fur7, K21341)

[History]
* EC 2.5.1.125 created 2014

[References]
* Kumano T et al. Functional characterization of the promiscuous prenyltransferase responsible for furaquinocin biosynthesis: identification of a physiological polyketide substrate and its prenylated reaction products. J Biol Chem 285:39663-71 (2010) PMID:20937800
